# Probable 3-phenylpropionic acid transporter (hcaT, b2536, UniProt Q47142)

Organism: Escherichia coli K-12 MG1655
Location: Cell inner membrane; Multi-pass membrane protein (Potential)
General function: Involved in transmembrane transport
Specific function: Probable permease involved in the uptake of 3- phenylpropionic acid

## Metabolites
Hydrocinnamic acid; Hydrogen ion

## References
PMID 9278503, PMID 9603882, PMID 16738553, PMID 9205837